# ALDH1L2
Organism: Homo sapiens
Identifier: Q3SY69
Protein name: Mitochondrial 10-formyltetrahydrofolate dehydrogenase

Regulation collected from pathway and interaction resources:
1. FOXP3 (Forkhead box protein P3) regulates transcription of ALDH1L2 [HTRIdb; PMID 20554955]

Intercellular roles and location: intracellular